Pathway figure: Toll-like receptors (TLR) and nucleotide-binding domain and leucine-rich repeat (NLR) receptor signaling in response to L
Paper: Pathogenic Biohacking: Induction, Modulation and Subversion of Host Transcriptional Responses by Listeria monocytogenes. Matthew J. G. Eldridge, et al. Toxins (Basel). 2020 May;12(5):294. PMC7290974, F1
Automatic matches of the figure's words to Homo sapiens gene names (unchecked): TLR2, MYD88, TRAF6, NOD1, NOD2, TLR3, RIPK2, IFNAR1, IFNAR2, IRF3, IRF7

Caption: Toll-like receptors (TLR) and nucleotide-binding domain and leucine-rich repeat (NLR) receptor signaling in response to L. monocytogenes (Lm). TLR2 recognizes lipoproteins (LP) or lipoteichoic acids (LTA) and transmits via a signal transduction pathway including Myeloid differentiation primary response 88 (MyD88), IL-1R-associated kinase (IRAK) proteins and TNF receptor-associated factor 6 (TRAF6). NOD1 and NOD2 recognize diaminopimelic acid (DAP) and muramyl dipeptide (MDP) respectively, resulting in RIPK2 recruitment and activation. These converge on TGFβ-activated kinase 1 (TAK1) which triggers two diverging pathways: activation of the IκB kinase (IKK) complex resulting in NF-κB activation and; Mitogen-activated protein kinase (MAPK) cascade which culminates in the activation of the transcription factor Activator protein-1 (AP-1). IKKβ then phosphorylates the IκB which is ubiquitinated and degraded by the proteasome. NF-κB is translocated to the nucleus where it initiates transcription of pro-inflammatory cytokines and other genes involved in immune processes. NOD1/2 and TLR3 (via TIR-domain-containing adapter-inducing interferon-β (TRIF)) can also stimulate type-I interferon production via TANK-binding protein 1 (TBK) and interferon regulatory transcription factors 3/7 (IRF3/7).
